1,2-Diaminobenzene
KEGG compound C14402
Also called: o-Phenylenediamine; 2-Phenylene diamine

## Properties
- Formula: C6H8N2
- Exact mass: 108.0687
- Mol weight: 108.14

## Comment
- m-Phenylenediamine
- p-Phenylenediamine

## Cross-references
- CAS: 95-54-5
- PubChem: 17395402
- ChEBI: 34043
- NIKKAJI: J3.954C
